Pathway figure: Schematic representation of the principle of the AuHQ nanoplatform for fluorescence imaging and immunotherapy/PTT combined therapy
Paper: Self-assembled nanoplatforms for cancer immunotherapy: Principles, progress and perspectives. Wenfei Xu, et al. Acta Pharm Sin B. 2026 Apr;16(4). PMC13104679, F12
Automatic matches of the figure's words to Homo sapiens gene names (unchecked): CTSE, HMGB1, NPS, CD4

Caption: (A) Schematic representation of the principle of the AuHQ nanoplatform for fluorescence imaging and immunotherapy/PTT combined therapy. This nanoplatform undergoes dual self-assembly triggered by cancer cell-specific enzymes, demonstrating promising efficacy in photothermal therapy and photoacoustic imaging for pancreatic cancer. However, this enzyme-triggered self-assembly approach is only suitable for tumors with high expression of specific TME enzymes, and its stability requires further investigation. The long-term retention of Au nanoparticles in the body may lead to bioaccumulation, and their long-term toxicity and excretion pathways still need further study. Reprinted with the permission from Ref. 138. Copyright © 2024, American Chemical Society. (B) Schematic representation of the principle of the LS-Al-ICG NPs nanoplatform for immunotherapy/PTT combined therapy. LS-Al-ICG can induce amplified ICD, effectively triggering an immune response by activating DCs and initiating a CTL response to kill tumor cells. Although LS has good biocompatibility, its long-term effects in the TME and potential immune regulatory functions still require further investigation. Additionally, the ultra-small size of NPs may lead to rapid clearance in the circulatory system, necessitating further optimization of their stability and targeting ability. Reprinted with the permission from Ref. 260. Copyright © 2022, Elsevier. (C) Schematic representation of the principle of the R837/ICG@Lip nanoplatform for immunotherapy/PTT combined therapy. R837/ICG@Lip-mediated mild PTT can simultaneously promote TAAs release, DCs activation, and CD8+ T cell infiltration, demonstrating excellent antitumor efficacy. The use of mild PTT avoids the damage to normal tissues caused by traditional high-temperature PTT. However, the stability of thermosensitive liposomes is influenced by temperature and the microenvironment, and their long circulation ability and precise controlled release in vivo still need to be determined and optimized to ensure that the drug is released under appropriate temperature conditions without premature leakage. Reprinted with the permission from Ref. 373. Copyright © 2023, Elsevier. (D) Schematic representation of the principle of the GNPs nanoplatform for immunotherapy/PTT combined therapy. GNPs form stable nanostructures through intracellular self-assembly and utilize immune cells as “carriers” for targeted transport, demonstrating high antitumor efficacy. However, the loading capacity of immune cells is limited, and the self-assembly of GNPs inside the cells may affect their normal functions, reducing their survival rate or migration ability, which could ultimately impact delivery efficiency. Reprinted with the permission from Ref. 44. Copyright © 2022, The American Association for the Advancement of Science
